Cytochromes-D (cpd26792) in ModelSEED biochemistry

formula C34H32FeN4O6R, charge 0; SMILES [*][Fe]123[n]4c5c(C)c(C=C)c4C=C4C(C)=C(C=C)C(=[N+]41)C=c1c(C)c(CCC(=O)[O-])c([n]12)=CC1=[N+]3C(=C5)[C@](C)(O)[C@@]1(O)CCC(=O)[O-]

MetaCyc Cytochromes-D

Formed in:
- O2 + 2 H+ + Cytochromes-D-Reduced <=> H2O + Cytochromes-D (rxn19354)
Consumed in:
- Cytochromes-B-Reduced + Cytochromes-D <=> Cytochromes-B + Cytochromes-D-Reduced (rxn19355)